N(7)-methylguanine-tRNA biosynthesis in Colletotrichum orbiculare (strain 104-T / ATCC 96160 / CBS 514.97 / LARS 414 / MAFF 240422) (Cucumber anthracnose fungus) (Colletotrichum lagenarium)

Class: tRNA modification

Member: tRNA (guanine-N(7)-)-methyltransferase, gene TRM8, UniProt Q5H737, EC 2.1.1.33
  guanosine(46) in tRNA + S-adenosyl-L-methionine = N(7)-methylguanosine(46) in tRNA + S-adenosyl-L-homocysteine [RHEA:42708]
  Location: Nucleus
  Function: Catalyzes the formation of N(7)-methylguanine at position 46 (m7G46) in tRNA.
  Evidence for the pathway: by sequence model
